Caption: Processing of APP by secretases that leads to the formation of Alzheimer’s-associated Aβ peptides. In the amyloidogenic pathway, APP is cleaved by β- and γ-secretases leading to the formation of Aβ peptides and AICD. Formation of the neurotoxic Aβ is the major cause of AD. In the non-amyloidogenic pathway, APP is cleaved by α- and γ-secretases leading to the genesis of p3 and AICD. APP, Amyloid precursor protein; sAPPα, Soluble APP alpha; sAPPβ, Soluble APP beta; αCTF 83, Alpha C-terminal fragment 83; βCTF 99, Beta C-terminal fragment 99; AICD, APP intracellular domain.
Paper: Revisiting the Amyloid Cascade Hypothesis: From Anti-Aβ Therapeutics to Auspicious New Ways for Alzheimer’s Disease. Md. Sahab Uddin, et al. Int J Mol Sci. 2020 Aug;21(16):5858. PMC7461598, F1
Pathway figure: Processing of APP by secretases that leads to the formation of Alzheimer’s-associated AB peptides
